Relations of Homo sapiens B4GALT6 in KEGG, through Pathway Commons
These relations were computed from reaction records, so a cited paper may support only one of the underlying steps.

B4GALT6 catalyses a step that follows the step catalysed by ENTPD3; EXTL3; GBGT1; GCNT3; GCNT4; GYS2; PLOD3; PNPT1.
B4GALT6 catalyses a step that precedes the step catalysed by AK3; ENTPD3; ENTPD5; EXTL3; GBGT1; GCNT3; GCNT4; PLOD3; PNPT1.